Regulon: TrpR regulon
Species: Proteus mirabilis HI4320
Database: RegPrecise 3
Biological process: Tryptophan biosynthesis
Effector: Tryptophan
Regulator family: TrpR
Regulator locus tag: PMI3714
Regulog: TrpR - Enterobacteriales
Regulator type: Transcription factor
Regulation mode: repressor
Size: 7 genes in 2 operons
Method: comparative genomics reconstruction; positions are relative to the first gene's start codon

Regulated operons:
- trpE-trpD-trpD-trpC-trpB-trpA. Site: TAATCCAGTTTACTAGTACA at -243 (score 5.4). Genes: trpE (PMI1343): Anthranilate synthase, aminase component (EC 4.1.3.27); trpD (PMI1344): Anthranilate synthase, amidotransferase component (EC 4.1.3.27) / Anthranilate phosphoribosyltransferase (EC 2.4.2.18); trpD (PMI1345): Anthranilate synthase, amidotransferase component (EC 4.1.3.27) / Anthranilate phosphoribosyltransferase (EC 2.4.2.18); trpC (PMI1346): Indole-3-glycerol phosphate synthase (EC 4.1.1.48) / Phosphoribosylanthranilate isomerase (EC 5.3.1.24); trpB (PMI1347): Tryptophan synthase beta chain (EC 4.2.1.20); trpA (PMI1348): Tryptophan synthase alpha chain (EC 4.2.1.20).
- trpR. Site: TGTACTAGTTTATGAGTGTG at -39 (score 5.2). Genes: trpR (PMI3714): Trp operon repressor.
